N/A, Parent compound is converted to the reactive metabolite and forms free radicals leading to oxidation of heme iron(II) in hemoglobin to iron(III) leads to Formation, Formation of hemoglobin adducts
Key event relationship 243, AOP-Wiki
Upstream event: N/A, Parent compound is converted to the reactive metabolite and forms free radicals leading to oxidation of heme iron(II) in hemoglobin to iron(III)
Downstream event: Formation, Formation of hemoglobin adducts

Part of:
- Oxidation of iron in hemoglobin leading to hematotoxicity (AOP 31)